Action of the cGAS-STING pathway, which drives the inflammatory response in mitochondria
Mitochondrial homeostasis in bone aging: Unraveling dysfunctional pathways and developing precision therapies. Yu Zhang, et al. Fundam Res. 2026 May;6(3). PMC13247487, F3

Pathway of action of the cGAS-STING pathway, which drives the inflammatory response in mitochondria. Initiate an immune response by recognizing cell membrane DNA from bacteria, viruses, or the cell itself. Upon recognition of cell membrane DNA, cGAS catalyzes the formation of cGAMP, which activates STING. The activation of STING leads to the activation of TBK1, which in turn phosphorylates IRF3. Phosphorylated IRF3 promotes IFN expression in the nucleus. STING also activates NF-κB by phosphorylating the kinase IKK, which in turn promotes the transcription of proinflammatory cytokine genes

Candidate Homo sapiens genes, from OCR of the figure and alias matching: CGAS, TBK1, IRF3
